Whole Proteome Analysis of Mouse Lymph Nodes in Cutaneous Anthrax
Whole Proteome Analysis of Mouse Lymph Nodes in Cutaneous Anthrax. Taissia G. Popova, et al. PLoS One. 2014;9(10):e110873. PMC4203832, F4

Increase and decrease in signaling are shown in increasing shades of red or green respectively. Each balloon pin is placed over the protein measured. Magnified view of the ERK and JNK in Ras pathway (green box) and STAT in cytokine signaling pathway (red box) are shown to reveal pathway details.

Automatic matches of the figure's words to Homo sapiens gene names (unchecked): EPO, HAMP, MARCKS, TRA, CDC42, MAP3K11, UNK, ELK1, ATF2, JUN, HIF1A, MYC
